Relations of Homo sapiens ZNF7 in Comparative Toxicogenomics Database, through Pathway Commons
Gene-to-gene relations here were derived automatically, often by joining two papers through a shared chemical. They need not mean that one gene acts on the other.

ZNF7 has its expression controlled by PPARA [PMID 19710929].
ZNF7 is affected by Delta(9)-tetrahydrocannabinol [PMID 29691375]; N(alpha)-methyl-L-tryptophan [PMID 31054353]; Resveratrol [PMID 23557933]; benzo[a]pyrene [PMID 22316170, 30157460]; cobalt dichloride [PMID 19376846]; cyclosporin A [PMID 20106945]; diazinon [PMID 22964155]; dicrotophos [PMID 28302478]; ethyl methanesulfonate [PMID 23649840]; formaldehyde [PMID 20655997, 23649840]; hydrogen peroxide [PMID 20044591]; methyl methanesulfonate [PMID 23649840]; pirinixic acid [PMID 19710929]; silicon dioxide [PMID 25351596]; tebuconazole [PMID 30458266]; valproic acid [PMID 23179753, 25979313].